Pathway figure: Host miRNAs that favor viral replication via the inhibition of the Jak/STAT signaling pathway
Paper: Viruses and miRNAs: More Friends than Foes. Patrice Bruscella, et al. Front Microbiol. 2017;8:824. PMC5430039, FIGURE 4
Candidate Homo sapiens genes, from OCR of the figure and alias matching: JAK1, MIR29A, MIR373, IRF9

Caption: Host miRNAs that favor viral replication via the inhibition of the Jak/STAT signaling pathway. Cellular miRNAs (miR-9041, miR-9850, miR-29a, and miR-373) are upregulated during DNA [White spot syndrome virus (WSSV)] or RNA (respiratory syncytial virus, HCV) viruses infections. The proviral function of miR-9041, miR-9850, miR-29a, and miR-373 is explained by the diminution of target mRNAs coding for key elements of the JAK/STAT signaling pathway, such as STAT, IFNAR, JAK1, IRF9. Consequently, the formation of the STAT-IRF9 complex is impaired and the activity of the ISRE (interferon-stimulated response element) promoter is reduced (dotted arrows) [image source for HCV ()].
